Organism: Synechococcus sp. JA-3-3Ab
Source: RegPrecise 3
Regulator type: Transcription factor
Regulation mode: repressor (activator)
Size: 3 genes in 2 operons
Method: comparative genomics reconstruction; positions are relative to the first gene's start codon

Regulated operons:
- CYA_0085-rpe. Site: AACCATATTTTCTC at -109 (score 3.5). Genes: CYA_0085: hypothetical protein; rpe (CYA_0084): Ribulose-phosphate 3-epimerase.
- ndhD. Site: GAGTATTTATTCCC at -18 (score 4). Genes: ndhD (CYA_0520): NADH dehydrogenase subunit.

Regulon: PedR regulon
Biological process: Photosynthesis; Carbon fixation
Effector: Trx, thioredoxin protein
Regulator family: LuxR
Regulator locus tag: CYA_2351
Regulog: PedR - Cyanobacteria
